enviPath rule substituted Pyridine + monosubstituted Benzenoid > Add o-OH: [H][c:2]1[c:7]([H])[c:6]([H])[c:5]([H])[c:4]([H])[c:8]1!@-[#6:9]>>[#6:9]!@-[c:8]1[c:4]([H])[c:5]([H])[c:6]([H])[c:7]([H])[c:2]1-[#8]([H])

[H][c:2]1[c:7]([H])[c:6]([H])[c:5]([H])[c:4]([H])[c:8]1!@-[#6:9]
[$([O-][N+](=O)c1ccccc1),$([#6]-c1[c;H1][c;H1][c;H1]c(-[#6])[c;H1]1),$(Oc1cccc(O)c1),$([#6]-c1cccc(-[F,Cl,Br,I])c1),$([#8]~C(@-[#6])@-c1ccccc1),$([#1,#8]~C(C([#8-])=O)c1ccccc1C([#8-])=O),$(O[C;H2][C;H2]c1ccccc1),$([#1A]C([#1A])[C;H2][C;H2]c1ccccc1),$(C-,=C-,=C(-,=[*,#1])c1ccccc1)]
[#6:9]!@-[c:8]1[c:4]([H])[c:5]([H])[c:6]([H])[c:7]([H])[c:2]1-[#8]([H])